MNXR107035: 2,3-bisphospho-D-glycerate 2-phosphohydrolase

Reaction: 2 H(+) + Protein histidine + (2R)-2,3-bisphosphoglycerate = (2R)-3-phosphoglycerate + Protein N(tau)-phospho-L-histidine
Mass and charge balanced.
EC numbers: 5.4.2.11 (phosphoglycerate mutase (2,3-diphosphoglycerate-dependent))

The same reaction in each source database:
- KEGG R01516 (2,3-bisphospho-D-glycerate 2-phosphohydrolase): 2,3-Bisphospho-D-glycerate + Protein histidine <=> 3-Phospho-D-glycerate + Protein N(tau)-phospho-L-histidine
